Curated chemical-gene interactions, Comparative Toxicogenomics Database
Organism: Rattus norvegicus

The compound results in increased expression of protein:
- Cyp1a1, Cyp2b1, Cyp2b2 (PMID 16971034)

The compound results in increased expression of mRNA:
- Cyp1a1, Cyp3a23-3a1 (PMID 16971034)

Interactions in context:
- [the compound co-treated with propiconazole co-treated with cypermethrin co-treated with Malathion co-treated with terbutylazine] results in increased expression of CYP19A1 mRNA (PMID 23954766)
- zinc chloride inhibits the reaction [the compound results in increased secretion of HEXB protein] (PMID 15272608)

Effects on cell and tissue processes:
- the compound inhibits the reaction [Triiodothyronine results in increased cell population proliferation], in Pituitary Gland, Cell Line, Tumor (PMID 25684042)
- the compound results in decreased cell population proliferation, in Pituitary Gland, Cell Line, Tumor (PMID 25684042)
- [prothioconazole co-treated with terbutylazine co-treated with the compound co-treated with cypermethrin co-treated with Malathion] inhibits the reaction [Triiodothyronine results in increased cell population proliferation], in Pituitary Gland, Cell Line, Tumor (PMID 25684042)
- [prothioconazole co-treated with terbutylazine co-treated with the compound co-treated with cypermethrin co-treated with Malathion] results in increased cell population proliferation, in Pituitary Gland, Cell Line, Tumor (PMID 25684042)

Compound: bitertanol (MeSH C083642)
